A compound

## Properties
  Formula: C13H11N3O2
  Exact mass: 241.0851
  Mol weight: 241.24

## Classification
  Pesticides > Obsolete pesticides > Fungicides > Others

This compound is Benquinox.
KEGG compound C18924

## Cross-references
  CAS: 495-73-8
  PubChem: 124489596
  ChEBI: 82066
